# Mephedrone
KEGG compound C22785
Also called: 2-Methylamino-1-(4-methylphenyl)propan-1-one; 4-Methylmethcathinone

Properties
Formula: C11H15NO
Exact mass: 177.1154
Mol weight: 177.24

Classification
Narcotics and psychotropics in Japan [br08308.html] > Narcotics by Cabinet Order Article 1 (163 substances)

Cross-references
CAS: 1189805-46-6
PubChem: 497620140
